# BglR regulon

Organism: Burkholderia xenovorans LB400
Source: RegPrecise 3
Regulator type: Transcription factor
Regulation mode: repressor
Size: 6 genes in 1 operons
Method: comparative genomics reconstruction; positions are relative to the first gene's start codon

Regulated operons:
- bglB-bglE-bglF-bglG-bglK-bglR. Site: GTGTGGAAGCGCTTCCACTT at -172 (score 7.1). Genes: bglB (Bxe_B2084): Beta-glucosidase (EC 3.2.1.21); bglE (Bxe_B2083): Beta-glucosides specific ABC transporter, substrate-binding protein; bglF (Bxe_B2082): Beta-glucosides specific ABC transporter, permease protein 1; bglG (Bxe_B2081): Beta-glucosides specific ABC transporter, permease protein 2; bglK (Bxe_B2080): Beta-glucosides specific ABC transporter, ATP-binding protein; bglR (Bxe_B2079): Beta-glucosides utilization transcriptional regulator BglR, LacI family.

Biological process: Beta-glucosides utilization
Effector: Beta-glucoside
Regulator family: LacI
Regulator locus tag: Bxe_B2079
Regulog: BglR - Burkholderia
